Afenya2018 - peripheral blodd dynamics in the disease state (BioModels MODEL1910020002)

Abstract: The cancer stem cell hypothesis has gained currency in recent times but concerns remain about its scientific foundations because of significant gaps that exist between research findings and comprehensive knowledge about cancer stem cells (CSCs). In this light, a mathematical model that considers hematopoietic dynamics in the diseased state of the bone marrow and peripheral blood is proposed and used to address findings about CSCs. The ensuing model, resulting from a modification and refinement of a recent model, develops out of the position that mathematical models of CSC development, that are few at this time, are needed to provide insightful underpinnings for biomedical findings about CSCs as the CSC idea gains traction. Accordingly, the mathematical challenges brought on by the model that mirror general challenges in dealing with nonlinear phenomena are discussed and placed in context. The proposed model describes the logical occurrence of discrete time delays, that by themselves present mathematical challenges, in the evolving cell populations under consideration. Under the challenging circumstances, the steady state properties of the model system of delay differential equations are obtained, analyzed, and the resulting mathematical predictions arising therefrom are interpreted and placed within the framework of findings regarding CSCs. Simulations of the model are carried out by considering various parameter scenarios that reflect different experimental situations involving disease evolution in human hosts. Model analyses and simulations suggest that the emergence of the cancer stem cell population alongside other malignant cells engenders higher dimensions of complexity in the evolution of malignancy in the bone marrow and peripheral blood at the expense of healthy hematopoietic development. The model predicts the evolution of an aberrant environment in which the malignant population particularly in the bone marrow shows tendencies of reaching an uncontrollable equilibrium state. Essentially, the model shows that a structural relationship exists between CSCs and non-stem malignant cells that confers on CSCs the role of temporally enhancing and stimulating the expansion of non-stem malignant cells while also benefitting from increases in their own population and these CSCs may be the main protagonists that drive the ultimate evolution of the uncontrollable equilibrium state of such malignant cells and these may have implications for treatment.
Publication: Mathematical modeling of bone marrow - peripheral blood dynamics in the disease state based on current emerging paradigms, part II. | Afenya EK, Ouifki R, Mundle SD | Journal of theoretical biology , 1/ 2019 , Volume 460 , pages: 37-55 , PubMed ID: 30296448 | Department of Mathematics, Elmhurst College, 190 Prospect Avenue, Elmhurst, IL 60126, USA. Electronic address: [e-mail removed]. | The cancer stem cell hypothesis has gained currency in recent times but concerns remain about its scientific foundations because of significant gaps that exist between research findings and comprehensive knowledge about cancer stem cells (CSCs). In this light, a mathematical model that considers hematopoietic dynamics in the diseased state of the bone marrow and peripheral blood is proposed and used to address findings about CSCs. The ensuing model, resulting from a modification and refinement of a recent model, develops out of the position that mathematical models of CSC development, that are few at this time, are needed to provide insightful underpinnings for biomedical findings about CSCs as the CSC idea gains traction. Accordingly, the mathematical challenges brought on by the model that mirror general challenges in dealing with nonlinear phenomena are discussed and placed in context. The proposed model describes the logical occurrence of discrete time delays, that by themselves present mathematical challenges, in the evolving cell populations under consideration. Under the challenging circumstances, the steady state properties of the model system of delay differential equations are obtained, analyzed, and the resulting mathematical predictions arising therefrom are interpreted and placed within the framework of findings regarding CSCs. Simulations of the model are carried out by considering various parameter scenarios that reflect different experimental situations involving disease evolution in human hosts. Model analyses and simulations suggest that the emergence of the cancer stem cell population alongside other malignant cells engenders higher dimensions of complexity in the evolution of malignancy in the bone marrow and peripheral blood at the expense of healthy hematopoietic development. The model predicts the evolution of an aberrant environment in which the malignant population particularly in the bone marrow shows tendencies of reaching an uncontrollable equilibrium state. Essentially, the model shows that a structural relationship exists between CSCs and non-stem malignant cells that confers on CSCs the role of temporally enhancing and stimulating the expansion of non-stem malignant cells while also benefitting from increases in their own population and these CSCs may be the main protagonists that drive the ultimate evolution of the uncontrollable equilibrium state of such malignant cells and these may have implications for treatment.

Format: SBML (L2V4)

Annotations: isDescribedBy (1 statement); PubMed 30296448; hasProperty (5 statements); Experimental Factor Ontology cancer; Mathematical Modelling Ontology Ordinary differential equation model; NCIt Cancer Stem Cell; NCIt Bone Marrow; NCIt Malignant